Detection of tumor-specific DNA methylation markers in the blood of patients with pituitary neuroendocrine tumors
Detection of tumor-specific DNA methylation markers in the blood of patients with pituitary neuroendocrine tumors. Grayson A Herrgott, et al. Neuro Oncol. 2022 Jul;24(7):1126-1139. PMC9248407, F3

Relationship between tissue and liquid biopsy methylome. (A) t-Distributed Stochastic Neighbor Embedding (t-SNE) using the 250 most variably methylated and PitNET-specific CpG sites across multiple cohorts; (B) Schematic detailing the analysis aims, comparison groups, and sources associated with the following: (C) Principal component analyses of tissue-derived DMPs which retained significance in concordant liquid biopsy comparisons; (D) A circos plot (ShinyCirco) depicting molecular and biological features associated with the aforementioned DMPs: supervised group assignment; chromosomal location, target genes, pathways output from the ingenuity pathway analysis (IPA), and significances (−log10P-value; y-axis: difference in mean methylation [diff.mean]); (E) A river plot depicting disease-related genes, mapped to regulatory DMPs (enhancer/promoter) derived from the liquid biopsy comparisons of PitNET vs non-PitNET or PitNET vs other pituitary diseases. Abbreviations: DMPs, differentially methylated probes; PitNETs, pituitary neuroendocrine tumors.

Automatic matches of the figure's words to Homo sapiens gene names (unchecked): ATG14, AP2A2, TH, MME, ESAT, SET, DBP, ABCA4, RET
